MNXR95056: Glucuronidated compound transport

Reaction: H(+) [side 1] + ADP [side 1] + 5alpha-Dihydrotestosterone glucuronide [side 2] + phosphate [side 1] = ATP [side 1] + 5alpha-Dihydrotestosterone glucuronide [side 1] + H2O [side 1]
Mass and charge balanced. Transport between compartments.
Compounds:
- H(+) (MNXM1; mnx:PROTON), H, charge 1, SMILES [H+]
- ADP (MNXM40333; chebi:456216), C10H12N5O10P2, charge -3, SMILES NC1=NC=NC2=C1N=CN2[C@@H]1O[C@H](COP(=O)([O-])OP(=O)([O-])[O-])[C@@H](O)[C@H]1O
- 5alpha-Dihydrotestosterone glucuronide (MNXM8181; biggM:5adtststeroneglc), C25H38O8, charge 0, SMILES C[C@]12CCC(=O)C[C@@H]1CC[C@@H]1[C@H]2CC[C@]2(C)[C@@H](O[C@@H]3O[C@H](C(=O)O)[C@@H](O)[C@H](O)[C@H]3O)CC[C@@H]12
- phosphate (MNXM9; chebi:43474), HO4P, charge -2, SMILES [H]OP(=O)([O-])[O-]
- ATP (MNXM3; chebi:30616), C10H12N5O13P3, charge -4, SMILES NC1=NC=NC2=C1N=CN2[C@@H]1O[C@H](COP(=O)([O-])OP(=O)([O-])OP(=O)([O-])[O-])[C@@H](O)[C@H]1O
- H2O (WATER; mnx:WATER), H2O, charge 0, SMILES [H]O[H]

The same reaction in each source database:
- BiGG 5ADTSTSTERONEGLCte (Glucuronidated compound transport): ADP C10H12N5O10P2 [cytosol] + H+ [cytosol] + Phosphate [cytosol] + 5alpha-Dihydrotestosterone glucuronide [extracellular] = ATP C10H12N5O13P3 [cytosol] + H2O H2O [cytosol] + 5alpha-Dihydrotestosterone glucuronide [cytosol]
